Pathway figure: Autoimmunity Resulting from Molecular Mimicry between SARS-CoV-2 Spike and Human Proteins
Paper: Potential Autoimmunity Resulting from Molecular Mimicry between SARS-CoV-2 Spike and Human Proteins. Janelle Nunez-Castilla, et al. Viruses. 2022 Jul;14(7):1415. PMC9318917, F2

Caption: The hTPO pathway to induce platelet production. Simplified JAK-STAT signaling pathway in megakaryocytes where hTPO activates the TPO receptor and triggers signaling cascades that stimulate platelet production [,]. Created with BioRender.com (accessed on 12 August 2021).
